NAD(+) biosynthesis in Methanococcus vannielii (strain ATCC 35089 / DSM 1224 / JCM 13029 / OCM 148 / SB)

Class: Cofactor biosynthesis

Sub-pathway: NAD(+) from nicotinamide D-ribonucleotide
Step 1 of 1: Nicotinamide-nucleotide adenylyltransferase, gene Mevan_0890, UniProt A6UQM3, EC 2.7.7.1
  beta-nicotinamide D-ribonucleotide + ATP + H(+) = diphosphate + NAD(+) [RHEA:21360]
  Location: Cytoplasm
  Evidence for the pathway: by sequence model

Sub-pathway: iminoaspartate from L-aspartate (dehydrogenase route)
Step 1 of 1: L-aspartate dehydrogenase, gene nadX (Mevan_1607), UniProt A6USM7, EC 1.4.1.21
  L-aspartate + NADP(+) + H2O = oxaloacetate + NH4(+) + NADPH + H(+) [RHEA:11784]
  L-aspartate + NAD(+) + H2O = oxaloacetate + NH4(+) + NADH + H(+) [RHEA:11788]
  Function: Specifically catalyzes the NAD or NADP-dependent dehydrogenation of L-aspartate to iminoaspartate.
  Evidence for the pathway: by sequence model
